Deoxyinosine (cpd03279) in ModelSEED biochemistry

formula C10H12N4O4, charge 0, mass 252.0; SMILES O=c1[nH]cnc2c1ncn2[C@H]1C[C@H](O)[C@@H](CO)O1; InChIKey VGONTNSXDCQUGY-RRKCRQDMSA-N

Synonyms: 2'-deoxyinosine; 2-deoxyinosine; 9-(2-deoxy-beta-D-erythro-pentofuranosyl)-9H-purin-6-ol; 9-[(2R,4S,5R)-4-hydroxy-5-(hydroxymethyl)tetrahydrofuran-2-yl]-9H-purin-6-ol; hypoxanthine 2'-deoxyriboside

KEGG C05512; MetaCyc DEOXYINOSINE; ChEBI 28997; BiGG din

Formed in:
- H2O + H+ + Deoxyadenosine => NH3 + Deoxyinosine (rxn01858, EC 3.5.4.4)
- H+ [outside] + Deoxyinosine [outside] <=> H+ [inside] + Deoxyinosine [inside] (rxn08343)
- Deoxyinosine [inside] <=> Deoxyinosine [outside] (rxn08344)
- H2O + dIMP => Phosphate + Deoxyinosine (rxn09010, EC 3.1.3.5)
- H+ [outside] + Deoxyinosine [third compartment] <=> H+ [inside] + Deoxyinosine [inside] (rxn12417)
- Inosine + dIMP <=> IMP + Deoxyinosine (rxn56739)
- HYXN + Deoxyguanosine <=> Guanine + Deoxyinosine (rxn58827)
Consumed in:
- Phosphate + Deoxyinosine <=> HYXN + deoxyribose-1-phosphate (rxn01985, EC 2.4.2.1, 2.4.2.4)
- ATP + Deoxyinosine <=> ADP + H+ + dIMP (rxn10055)
- Phosphate + Deoxyinosine => HYXN + Ribose 1-phosphate (rxn11225)
- Phosphate + Deoxyinosine <=> HYXN + DEOXY-RIBOSE-1P (rxn19457, EC 2.4.2.1)
- H2O + Deoxyinosine <=> HYXN + Thyminose (rxn57007)
- Thymine + Deoxyinosine <=> Thymidine + HYXN (rxn58456)